A compound

Properties
Formula: C20H30O2
Exact mass: 302.2246
Mol weight: 302.451

Reactions
Ferruginol + [Reduced NADPH---hemoprotein reductase] + Oxygen <=> this compound + [Oxidized NADPH---hemoprotein reductase] + H2O (R11974, EC 1.14.14.62)

Pathways
Diterpenoid biosynthesis (map00904)
Biosynthesis of secondary metabolites (map01110)

The compound described above: Salviol
KEGG compound C21819
Also called: Abieta-8,11,13-triene-2alpha,12-diol
